BMP8A role in spermatogenesis via SMAD1, SMAD5 and SMAD9 (Human)
Organism: Homo sapiens
Type: Gene Ontology causal activity model

Activities in causal order:
1. cytokine activity, enabled by BMP8A [biological aspect of ancestor: GO_REF:0000033]
   input: BMPR2 [PMID 28465413]
   occurs in: extracellular region [GO_REF:0000033]
   part of: cell differentiation [PMID 28465413]
   directly positively regulates (+) step 2 (BMPR2 activin receptor activity, type II) [biological aspect of ancestor: GO_REF:0000033]
2. activin receptor activity, type II, enabled by BMPR2 [direct assay: PMID 19366699]
   occurs in: plasma membrane (part of spermatocyte) [PMID 25187962]
   part of: BMP signaling pathway (part of cell differentiation) [PMID 17992660]
   directly positively regulates (+) step 3 (BMPR1A transforming growth factor beta receptor activity, type I) [direct assay: PMID 19366699]
3. transforming growth factor beta receptor activity, type I, enabled by BMPR1A [direct assay: PMID 9136927]
   occurs in: plasma membrane (part of spermatocyte) [PMID 15657086]
   part of: BMP signaling pathway (part of cell differentiation) [GO_REF:0000033]
   directly positively regulates (+) step 6 (SMAD1 DNA-binding transcription factor activity, RNA polymerase II-specific) [direct assay: PMID 9136927]; step 5 (SMAD5 DNA-binding transcription factor activity, RNA polymerase II-specific) [direct assay: PMID 9136927]; step 4 (SMAD9 DNA-binding transcription factor activity, RNA polymerase II-specific) [direct assay: PMID 9136927]
4. DNA-binding transcription factor activity, RNA polymerase II-specific, enabled by SMAD9 [biological aspect of ancestor: GO_REF:0000033]
   occurs in: nucleus (part of spermatocyte) [GO_REF:0000024]
   part of: BMP signaling pathway (part of cell differentiation) [GO_REF:0000033]
5. DNA-binding transcription factor activity, RNA polymerase II-specific, enabled by SMAD5 [biological aspect of ancestor: GO_REF:0000033]
   occurs in: nucleus (part of spermatocyte) [PMID 9759503]
   part of: BMP signaling pathway (part of cell differentiation) [GO_REF:0000024]
6. DNA-binding transcription factor activity, RNA polymerase II-specific, enabled by SMAD1 [biological aspect of ancestor: GO_REF:0000033]
   occurs in: nucleus (part of spermatocyte) [PMID 8653785]
   part of: BMP signaling pathway (part of cell differentiation) [PMID 8653785]

Gene products: BMP8A, BMPR1A, BMPR2, SMAD1, SMAD5, SMAD9